# S-adenosyl-L-methionine:tRNA (guanosine-2'-O-)-methyltransferase
KEGG reaction R02917

Equation
S-Adenosyl-L-methionine + tRNA guanine <=> S-Adenosyl-L-homocysteine + tRNA containing 2'-O-methylguanosine

Compounds
  S-Adenosyl-L-methionine (C00019, C15H22N6O5S)
  S-Adenosyl-L-homocysteine (C00021, C14H20N6O5S)
  tRNA guanine (C01977, C10H14N5O8P(C5H8O6PR)n(C5H8O6PR)n)
  tRNA containing 2'-O-methylguanosine (C04545, C11H16N5O8P(C5H8O6PR)n(C5H8O6PR)n)

Substrate-product pairs
  S-Adenosyl-L-methionine / S-Adenosyl-L-homocysteine (RC00003)
  tRNA guanine / tRNA containing 2'-O-methylguanosine (RC00466)

Enzymes
  tRNA (guanosine18-2'-O)-methyltransferase (EC 2.1.1.34)

Cross-references
  RHEA: 20080
